Trans-cinnamate biosynthesis in Fritillaria unibracteata (Sichuan fritillary)

Class: Phenylpropanoid metabolism

Sub-pathway: trans-cinnamate from L-phenylalanine
Step 1 of 1: Phenylalanine/tyrosine ammonia-lyase 1, gene PAL1, UniProt P0DO55, EC 4.3.1.25
  L-tyrosine = (E)-4-coumarate + NH4(+) [RHEA:24906] PMID:35643154
  L-phenylalanine = (E)-cinnamate + NH4(+) [RHEA:21384] PMID:35643154
  Regulation: Inhibited by zinc ions Zn(2+), but slightly promoted by magnesium Mg(2+) and calcium Ca(2+) ions (PubMed:35643154). Keeps approximately 82 percent and 37 percent of enzymatic activity after 240 minutes of treatment at 60 and 70 degrees Celsius, respectively (PubMed:35643154). Repressed deamination activity by beta-mercaptoethanol (PubMed:35643154).
  Location: Cytoplasm
  Function: Key enzyme of plant metabolism catalyzing the first reaction in the biosynthesis from L-phenylalanine of a wide variety of natural products based on the phenylpropane skeleton (By similarity). Can use L-phenylalanine (L-Phe) as substrate more efficiently than L-tyrosine (L-Tyr) (PubMed:35643154). Promotes drought tolerance by inducing the biosynthesis and accumulation of salicylic acid (SA) and lignin (PubMed:35643154).
  Evidence for the pathway: curator inference
